Organism: Homo sapiens
Type: enzyme
EC: 3.1.3.16, 3.1.3.48
Location: Cytoplasmic
General function: Involved in phosphatase activity
Specific function: May be involved in the regulation of meiosis and/or differentiation of testicular germ cells during spermatogenesis. Exhibits intrinsic phosphatase activity towards both phospho-seryl/threonyl and -tyrosyl residues of myelin basic protein, with similar specific activities in vitro.
Domains: DSPc (PF00782)

## Reactions
Protein tyrosine phosphate + Water = protein tyrosine + Phosphate (experimental data)
A phosphoprotein + Water = a protein + Phosphate (experimental data)

## Associated metabolites
Phosphate; Calcium; Water

## Gene Ontology
Biological process: peptidyl-tyrosine dephosphorylation; spermatogenesis; meiosis
Function: phosphoric ester hydrolase activity; phosphatase activity; hydrolase activity; phosphoprotein phosphatase activity; protein tyrosine phosphatase activity; catalytic activity; protein tyrosine/serine/threonine phosphatase activity; hydrolase activity, acting on ester bonds
Molecular function: protein tyrosine/serine/threonine phosphatase activity; protein tyrosine phosphatase activity
Process: phosphorus metabolic process; metabolic process; cellular metabolic process; protein amino acid dephosphorylation; dephosphorylation; phosphate metabolic process

## References
PMID 14702039, PMID 15489334, PMID 15164054, PMID 10585869, PMID 15252030

Protein: Dual specificity protein phosphatase 13 (gene DUSP13, UniProt Q9UII6, HMDBP08905, locus 10q22.2); also called Dual specificity phosphatase SKRP4, Testis- and skeletal-muscle-specific DSP